EC 3.2.1.61: mycodextranase (BRENDA)
Reaction: nigerohexaose + H2O = nigerose + alpha-D-glucopyranosyl-1,3-alpha-D-glucopyranosyl-1,4-alpha-D-glucopyranosyl-1,3-D-glucose
Class: Hydrolases > Glycosylases > Glycosidases, i.e. enzymes that hydrolyse O- and S-glycosyl compounds
Synonyms: dextranase, myco-

Protein in Penicillium melinii: studied in [Tung 1968, Rosenthal 1975, Marchessault 1980, Okazaki 1992, Okazaki 1995]; QM 1931 [Tung 1971, Samuel 1971]
Reaction and mechanism in Penicillium melinii: nigerohexaose + H2O = nigerose + alpha-D-glucopyranosyl-1,3-alpha-D-glucopyranosyl-1,4-alpha-D-glucopyranosyl-1,3-D-glucose (endo-multichain mechanism) [Tung 1971, Okazaki 1992]
Natural substrates and products in Penicillium melinii: nigeran + H2O -> nigerose + 4-alpha-D-nigerosylglucose [Tung 1971]
Substrates and products in Penicillium melinii: nigeran + H2O -> nigerose + alpha-D-glucopyranosyl-1,3-alpha-D-glucopyranosyl-1,4-alpha-D-glucopyranosyl-1,3-D-glucose [Tung 1968, Samuel 1971, Rosenthal 1975, Marchessault 1980, Okazaki 1992, Okazaki 1995]; nigeran + H2O -> nigerose + alpha-D-glucopyranosyl-1,3-alpha-D-glucopyranosyl-1,4-alpha-D-glucopyranosyl-1,3-D-glucose (both, fast and slow enzyme; product: no production of glucose) [Tung 1971]
Inhibitors (-) in Penicillium melinii: Ag+ (fast enzyme) [Tung 1971]; Hg+ (fast enzyme) [Tung 1971]; maltose [Tung 1971]; maltotriose [Tung 1971]; N-bromosuccinimide (fast enzyme) [Tung 1971]; N-Chlorosuccinimide (fast enzyme) [Tung 1971]; nigeran tetrasaccharide [Tung 1971]; nigeran trisaccharide [Tung 1971]; nigerose [Tung 1971]; Urea [Tung 1971]; Hg+ [Okazaki 1992]; N-bromosuccinimide [Okazaki 1995]; N-Chlorosuccinimide [Okazaki 1995]
Specific activity in Penicillium melinii: 27 µmol/min/mg [Tung 1971]
Localisation in Penicillium melinii: extracellular [Samuel 1971]
Post-translational modification in Penicillium melinii: glycoprotein (fast form: 16% carbohydrate, slow form: 15% carbohydrate, only mannose and glucose) [Tung 1971]; glycoprotein [Samuel 1971]; glycoprotein (chemical constitution of carbohydrate portion) [Rosenthal 1975]
Subunits in Penicillium melinii: monomer (1 * 40000, guanidine hydrochloride treatment) [Tung 1971]; fast and slow enzyme have similar but not identical amino acid compositions [Tung 1971]; monomer [Okazaki 1992, Okazaki 1995]
Molecular weight in Penicillium melinii: 40000 Da (sedimentation equilibrium fast and slow enzyme) [Tung 1971]
pH range in Penicillium melinii: 2-9 (fast and slow enzyme pH 2 15%, pH 9 75% of maximal activity) [Tung 1971]
Temperature optimum in Penicillium melinii: 70 °C (fast and slow enzyme) [Tung 1971]
Temperature range in Penicillium melinii: 23-80 °C (23°C: fast enzyme 7%, slow enzyme 16% of maximal activity, 80°C: fast enzyme 50%, slow enzyme 30% of maximal activity) [Tung 1971]
pH stability in Penicillium melinii: 4-5 (stable between) [Tung 1971]
Storage in Penicillium melinii: 4°C, 2 months, no loss of activity, fast and slow enzyme [Tung 1971]
Purification in Penicillium melinii: fast and slow enzyme, different electrophoretic mobilities [Tung 1971]

Protein in Streptomyces sp.: J-13-3 [Okazaki 1992]; myd (Q93R89) [Okazaki 2001]
Reaction and mechanism in Streptomyces sp.: nigerohexaose + H2O = nigerose + alpha-D-glucopyranosyl-1,3-alpha-D-glucopyranosyl-1,4-alpha-D-glucopyranosyl-1,3-D-glucose (enzyme hydrolyzes nigeran tetrasaccharide by an endo-type of action) [Okazaki 1992]
Substrates and products in Streptomyces sp.: nigeran + H2O -> nigerose + alpha-D-glucopyranosyl-1,3-alpha-D-glucopyranosyl-1,4-alpha-D-glucopyranosyl-1,3-D-glucose [Okazaki 1992]
Inhibitors (-) in Streptomyces sp.: Hg+ [Okazaki 1992]; Hg2+ [Okazaki 1992]; p-chloromercuribenzoic acid [Okazaki 1992]
Specific activity in Streptomyces sp.: 2.53 µmol/min/mg [Okazaki 1992]
Subunits in Streptomyces sp.: monomer (1 * 68000, SDS-PAGE) [Okazaki 1992]; x * 56078, calculation from nucleotide sequence [Okazaki 2001]
Molecular weight in Streptomyces sp.: 68000 Da (1 * 68000, SDS-PAGE) [Okazaki 1992]; 56078 Da (x * 56078, calculation from nucleotide sequence) [Okazaki 2001]
pH optimum in Streptomyces sp.: 6 [Okazaki 1992]
Temperature optimum in Streptomyces sp.: 50 °C [Okazaki 1992]
pH stability in Streptomyces sp.: 6-8 (stable between) [Okazaki 1992]
Thermal stability in Streptomyces sp.: 60 °C (10 min, 60% of maximal activity) [Okazaki 1992]; 70 °C (10 min, 22% of maximal activity) [Okazaki 1992]
Application in Streptomyces sp.: synthesis (the enzyme seems to be a useful tool for the preparation of expensive nigerose and nigerooligosaccharides) [Okazaki 2001]

Protein in Niallia circulans: NHB-1 [Okazaki 1995]
Reaction and mechanism in Niallia circulans: nigerohexaose + H2O = nigerose + alpha-D-glucopyranosyl-1,3-alpha-D-glucopyranosyl-1,4-alpha-D-glucopyranosyl-1,3-D-glucose (enzyme hydrolyzes nigeran tetrasaccharide by an endo-type of action) [Okazaki 1995]
Substrates and products in Niallia circulans: nigeran + H2O -> nigerose + alpha-D-glucopyranosyl-1,3-alpha-D-glucopyranosyl-1,4-alpha-D-glucopyranosyl-1,3-D-glucose [Okazaki 1995]
Inhibitors (-) in Niallia circulans: Hg2+ [Okazaki 1995]; Mn2+ [Okazaki 1995]; N-bromosuccinimide [Okazaki 1995]; N-Chlorosuccinimide [Okazaki 1995]
Specific activity in Niallia circulans: 7.88 µmol/min/mg [Okazaki 1995]
Subunits in Niallia circulans: monomer (1 * 120000, SDS-PAGE) [Okazaki 1995]
Molecular weight in Niallia circulans: 120000 Da (gel filtration) [Okazaki 1995]
pH optimum in Niallia circulans: 6 [Okazaki 1995]
Temperature optimum in Niallia circulans: 50 °C [Okazaki 1995]
pH stability in Niallia circulans: 5-10 (80% of maximal activity after incubation at 4°C for 48 h) [Okazaki 1995]; 6-7 (stable between) [Okazaki 1995]
Thermal stability in Niallia circulans: 50 °C (enzyme stable up to 50°C) [Okazaki 1995]; 60 °C (10 min, 67% of maximal activity) [Okazaki 1995]; 70 °C (10 min, 17% of maximal activity) [Okazaki 1995]

Protein in Penicillium melinii QM 1931: QM 1931 [Tung 1971, Samuel 1971]
Natural substrates and products in Penicillium melinii QM 1931: nigeran + H2O -> nigerose + 4-alpha-D-nigerosylglucose [Tung 1971]
Substrates and products in Penicillium melinii QM 1931: nigeran + H2O -> nigerose + alpha-D-glucopyranosyl-1,3-alpha-D-glucopyranosyl-1,4-alpha-D-glucopyranosyl-1,3-D-glucose (both, fast and slow enzyme; product: no production of glucose) [Tung 1971]; nigeran + H2O -> nigerose + alpha-D-glucopyranosyl-1,3-alpha-D-glucopyranosyl-1,4-alpha-D-glucopyranosyl-1,3-D-glucose [Samuel 1971]

Protein in Chloridium sp.: studied in [Okazaki 1992]
Reaction and mechanism in Chloridium sp.: nigerohexaose + H2O = nigerose + alpha-D-glucopyranosyl-1,3-alpha-D-glucopyranosyl-1,4-alpha-D-glucopyranosyl-1,3-D-glucose (endo-multichain mechanism) [Okazaki 1992]
Substrates and products in Chloridium sp.: nigeran + H2O -> nigerose + alpha-D-glucopyranosyl-1,3-alpha-D-glucopyranosyl-1,4-alpha-D-glucopyranosyl-1,3-D-glucose [Okazaki 1992]

Protein in Streptomyces sp. J-13-3: J-13-3 [Okazaki 1992]; myd (Q93R89) [Okazaki 2001]
Substrates and products in Streptomyces sp. J-13-3: nigeran + H2O -> nigerose + alpha-D-glucopyranosyl-1,3-alpha-D-glucopyranosyl-1,4-alpha-D-glucopyranosyl-1,3-D-glucose [Okazaki 1992]

Protein in Cladosporium sp. / Trichoderma sp.: studied in [Okazaki 1992]
Substrates and products in Cladosporium sp. / Trichoderma sp.: nigeran + H2O -> nigerose + alpha-D-glucopyranosyl-1,3-alpha-D-glucopyranosyl-1,4-alpha-D-glucopyranosyl-1,3-D-glucose [Okazaki 1992]

Protein in Streptomyces griseus: IFO 3355 [Okazaki 1992]
Substrates and products in Streptomyces griseus: nigeran + H2O -> nigerose + alpha-D-glucopyranosyl-1,3-alpha-D-glucopyranosyl-1,4-alpha-D-glucopyranosyl-1,3-D-glucose [Okazaki 1992]

Protein in Niallia circulans NHB-1: NHB-1 [Okazaki 1995]
Substrates and products in Niallia circulans NHB-1: nigeran + H2O -> nigerose + alpha-D-glucopyranosyl-1,3-alpha-D-glucopyranosyl-1,4-alpha-D-glucopyranosyl-1,3-D-glucose [Okazaki 1995]

References:
[Tung 1968] Tung, K.K.; Nordin, J.H. Structure of the tetrasaccharide produced by the hydrolysis of nigeran by the enzyme mycodextranase (1968), Biochim. Biophys. Acta, 158, 154-156.
[Tung 1971] Tung, K.K.; Rosenthal, A.; Nordin, J.H. Enzymes that hydrolyze fungal cell wall polysaccharides. II. Purification and properties of mycodextranase, an endo -D-(1-4) glucanase from Penicillium melinii (1971), J. Biol. Chem., 246, 6722-6736.
[Samuel 1971] Samuel, O.; Nordin, J.H. A unique system for the study of the biosynthesis and secretion of a specific glycoprotein enzyme (1971), Biochem. Biophys. Res. Commun., 45, 1376-1383.
[Rosenthal 1975] Rosenthal, A.L.; Nordin, J.H. Enzymes that hydrolyze fungal cell wall polysaccharides.The carbohydrate constitution of mycodextranase, an endo -D-(1-4) glucanase from Penicillium melinii (1975), J. Biol. Chem., 256, 5295-5303.
[Marchessault 1980] Marchessault, R.H.; Revol, J.F.; Bobbitt, F.; Nordin, J.H. Enzymatic depolymerization of lamellar single crystals of nigeran (1980), Biopolymers, 19, 1069-1080.
[Okazaki 1992] Okazaki, K.; Abe, T.; Saruwatari, K.; Kato, F.; Maruyama, K.; Tagawa, K. Purification and properties of mycodextranase from Streptomyces sp. J-13-3 (1992), Biosci. Biotechnol. Biochem., 56, 1401-1405.
[Okazaki 1995] Okazaki, K.; Jin, S.Y.; Sawamura, Y.; Hayakawa, S. Purification and properties of mycodextranase from Bacillus circulans NHB-1 (1995), J. Ferment. Bioeng., 79, 370-372.
[Okazaki 2001] Okazaki, K.; Amano, T.; Morimoto, T.; Iemoto, T.; Kawabata, T.; Hayakawa, S.; Akimitsu, K. Cloning and nucleotide sequence of the mycodextranase gene from Streptomyces sp. J-13-3 (2001), Biosci. Biotechnol. Biochem., 65, 1684-1687.